Regulator: 3,5-dichloro-N-[[(2S)-1-ethyl-2-pyrrolidinyl]methyl]-2-hydroxy-6-methoxybenzamide
Type: chemical
Organism: Homo sapiens
Identifier: CHEBI:92070

Targets:
1. 3,5-dichloro-N-[[(2S)-1-ethyl-2-pyrrolidinyl]methyl]-2-hydroxy-6-methoxybenzamide (chemical) down-regulates the activity of HTR1A by chemical inhibition. PMID 9760039